# PHF19 (PHD finger protein 19)

Organism: Homo sapiens
Source: CollecTRI2
Regulator class: DNA-binding transcription factor
Content: signed links from curated resources and from text mining of abstracts (ExTRI2); counts in brackets are statements of an increase or a decrease

Activated targets (6):
- BCL2L1 (BCL2 like 1): ExTRI2; PMID 32312841, 29423005
- MCL1 (MCL1 apoptosis regulator, BCL2 family member): ExTRI2; PMID 32312841
- HIF1A (hypoxia inducible factor 1 subunit alpha): ExTRI2; PMID 32312841
- EZH2 (enhancer of zeste 2 polycomb repressive complex 2 subunit): ExTRI2; PMID 30131250
- NPPA (natriuretic peptide A): ExTRI2; PMID 33611744
- NPPB (natriuretic peptide B): ExTRI2; PMID 33611744

Repressed targets (5):
- CDH1 (cadherin 1): ExTRI2; PMID 26688070
- CDKN2A (cyclin dependent kinase inhibitor 2A): ExTRI2; PMID 26494712
- CTNNB1 (catenin beta 1): ExTRI2; PMID 30323224
- SIAH1 (siah E3 ubiquitin protein ligase 1): ExTRI2; PMID 30323224
- SIRT2 (sirtuin 2): ExTRI2 (0 up, 2 down); PMID 33611744

Targets with no sign in the literature, given a positive sign by the database's default rules (5):
- CCND2 (cyclin D2): ExTRI2; PMID 29423005
- CD40 (CD40 molecule): ExTRI2; PMID 29423005
- CDKN1A (cyclin dependent kinase inhibitor 1A): ExTRI2; PMID 33996816
- CBX2 (chromobox 2): ExTRI2; PMID 23104054
- AKT1 (AKT serine/threonine kinase 1): ExTRI2; PMID 22487681
